[Protein]-N6-[(2S,3R)-2-amino-8-carboxyoctan-3-yl]-L-lysine
KEGG compound C22465

[Properties]
* Formula: C16H30N4O4R2

[Reactions]
* (8S)-8-Amino-7-oxononanoate + Protein lysine + NADPH + H+ <=> [Protein]-N6-[(2S,3R)-2-amino-8-carboxyoctan-3-yl]-L-lysine + H2O + NADP+ (R12949, EC 2.6.1.121)
* [Protein]-N6-[(2S,3R)-2-amino-8-carboxyoctan-3-yl]-L-lysine + CO2 + H2O + NADP+ <=> (7R,8S)-8-Amino-7-(carboxyamino)nonanoate + [Protein]-(S)-2-amino-6-oxohexanoate + NADPH + H+ (R12950, EC 2.6.1.121)
* (8S)-8-Amino-7-oxononanoate + Protein lysine + NADH + H+ <=> [Protein]-N6-[(2S,3R)-2-amino-8-carboxyoctan-3-yl]-L-lysine + H2O + NAD+ (R12952, EC 2.6.1.121)
* [Protein]-N6-[(2S,3R)-2-amino-8-carboxyoctan-3-yl]-L-lysine + CO2 + H2O + NAD+ <=> (7R,8S)-8-Amino-7-(carboxyamino)nonanoate + [Protein]-(S)-2-amino-6-oxohexanoate + NADH + H+ (R12953, EC 2.6.1.121)

[Comment]
* Generic compound in reaction hierarchy
